BRL 15572
Rattus norvegicus, Comparative Toxicogenomics Database, MeSH C108532

Effects on cell and tissue processes:
- [2-(((3-(morpholinylmethyl)-2H-chromen-8-yl)oxy)methyl)morpholine co-treated with BRL 15572] inhibits the reaction [Sumatriptan results in decreased inhibitory postsynaptic potential], in Periaqueductal Gray, Neurons (PMID 19014464)
- BRL 15572 inhibits the reaction [Drugs, Chinese Herbal results in increased positive regulation of vasoconstriction], in Aorta (PMID 19721332)
- BRL 15572 inhibits the reaction [goshuyu-to results in increased positive regulation of vasoconstriction], in Aorta (PMID 19182382)
- BRL 15572 inhibits the reaction [Synephrine results in increased positive regulation of vasoconstriction], in Aorta (PMID 19721332)
